Organism: Populus trichocarpa (Western balsam poplar) (Populus balsamifera subsp. trichocarpa)

Member: Caffeoyl-CoA O-methyltransferase 1, gene CCOAOMT1, UniProt O65862, EC 2.1.1.104
  (E)-caffeoyl-CoA + S-adenosyl-L-methionine = (E)-feruloyl-CoA + S-adenosyl-L-homocysteine + H(+) [RHEA:16925]
  Cofactors: a divalent metal cation
  Function: Methylates caffeoyl-CoA to feruloyl-CoA and 5-hydroxyferuloyl-CoA to sinapoyl-CoA. Plays a role in the synthesis of feruloylated polysaccharides. Involved in the reinforcement of the plant cell wall. Also involved in the responding to wounding or pathogen challenge by the increased formation of cell wall-bound ferulic acid polymers.
Member: Caffeoyl-CoA O-methyltransferase 2, gene CCOAOMT2, UniProt O65922, EC 2.1.1.104
  (E)-caffeoyl-CoA + S-adenosyl-L-methionine = (E)-feruloyl-CoA + S-adenosyl-L-homocysteine + H(+) [RHEA:16925]
  Cofactors: a divalent metal cation
  Function: Methylates caffeoyl-CoA to feruloyl-CoA and 5-hydroxyferuloyl-CoA to sinapoyl-CoA. Plays a role in the synthesis of feruloylated polysaccharides. Involved in the reinforcement of the plant cell wall. Also involved in the responding to wounding or pathogen challenge by the increased formation of cell wall-bound ferulic acid polymers.

Pathway: phenylpropanoid biosynthesis (aromatic compound metabolism) in Populus trichocarpa (Western balsam poplar) (Populus balsamifera subsp. trichocarpa).
